MNXR190294: 15-cis-phytoene:acceptor oxidoreductase (lycopene-forming)

Reaction: 4 AH2 (MNXM1102421) + all-trans-lycopene (MNXM1364638) = 15-cis-phytoene (MNXM1370262) + 4 A (MNXM35)
Not balanced or not checked.
Compounds:
- AH2 (MNXM1102421; seedM:cpd11610)
- all-trans-lycopene (MNXM1364638; chebi:15948), C40H56, charge 0, SMILES CC(C)=CCC/C(C)=C/C=C/C(C)=C/C=C/C(C)=C/C=C/C=C(C)/C=C/C=C(C)/C=C/C=C(\C)CCC=C(C)C
- 15-cis-phytoene (MNXM1370262; chebi:27787), C40H64, charge 0, SMILES CC(C)=CCC/C(C)=C/CC/C(C)=C/CC/C(C)=C/C=C\C=C(/C)CC/C=C(\C)CC/C=C(\C)CCC=C(C)C
- A (MNXM35; chebi:13193), H4*, charge 0, SMILES [H][*]([H])([H])[H]
EC numbers: 1.3.99.31 (phytoene desaturase (lycopene-forming))

The same reaction in each source database:
- ModelSEED rxn16562 (15-cis-phytoene:acceptor oxidoreductase (lycopene-forming); R09716): 15-cis-Phytoene + 4 A = Lycopene + 4 AH2
